MNXR120731: reaction in the MetaNetX namespace

Reaction: a PhsB non-ribosomal peptide synthase (MNXM163723) + L-alanyl-5'-AMP (MNXM164863) = L-alanyl-[PhsB non-ribosomal peptide synthase] (MNXM164862) + H(+) (MNXM1) + AMP (MNXM728294)
Mass and charge balanced.
Compounds:
- a PhsB non-ribosomal peptide synthase (MNXM163723; metacycM:PhsB), C14H25N3O8PS*2, charge -1, SMILES [*]N[C@@H](COP(=O)([O-])OCC(C)(C)[C@@H](O)C(=O)NCCC(=O)NCCS)C([*])=O
- L-alanyl-5'-AMP (MNXM164863; chebi:144940), C13H19N6O8P, charge 0, SMILES C[C@H]([NH3+])C(=O)OP(=O)([O-])OC[C@H]1O[C@@H](N2C=NC3=C2N=CN=C3N)[C@H](O)[C@@H]1O
- L-alanyl-[PhsB non-ribosomal peptide synthase] (MNXM164862; metacycM:L-Alanyl-PhsB), C17H31N4O9PS*2, charge 0, SMILES [*]N[C@@H](COP(=O)([O-])OCC(C)(C)[C@@H](O)C(=O)NCCC(=O)NCCSC(=O)[C@H](C)[NH3+])C([*])=O
- H(+) (MNXM1; mnx:PROTON), H, charge 1, SMILES [H+]
- AMP (MNXM728294; chebi:456215), C10H12N5O7P, charge -2, SMILES NC1=NC=NC2=C1N=CN2[C@@H]1O[C@H](COP(=O)([O-])[O-])[C@@H](O)[C@H]1O
EC numbers: 2.3.1

The same reaction in each source database:
- MetaCyc RXN-17191: (L-alanyl)adenylate + a PhsB non-ribosomal peptide synthase => L-alanyl-[PhsB non-ribosomal peptide synthase] + AMP + H+
